Caption: Prediction for 2-PE synthesis pathway of strain R5. Note: PEP: phosphoenolpyruvate, E4P: erythrose-4-phosphate, DAHP: 3-deoxy-d-arabinoheptanose-7-phosphate, DHQ: 3-dehydroquinic acid, DHS: 3-dehydroshikimic acid, SHK: shikimate, S3P: shikimate-3-phosphate, EPSP: 5-enolpyruvate 3-phosphate, CHR: chorismite, PPA: phenylpyruvate, PAAL: phenylacetaldehyde, 2-PE: 2-phenyl alcohol, L-phe: L-phenylalanine.
Paper: Isolation and Identification of Non-Saccharomyces Yeast Producing 2-Phenylethanol and Study of the Ehrlich Pathway and Shikimate Pathway. Rong Zhou, et al. J Fungi (Basel). 2023 Sep;9(9):878. PMC10532961, F5
Pathway figure: Isolation and Identification of Non-Saccharomyces Yeast Producing 2-Phenylethanol and Study of the Ehrlich Pathway and Shikimate Pathway
